Organism: Homo sapiens
Source: miRTarBase
Content: experimentally tested microRNA to target interactions; genes are those of the organism named

Repressed targets with strong evidence (1):
- STAT3 (signal transducer and activator of transcription 3): Luciferase reporter assay, Western blotting, Immunoprecipitaion (IP), qRT-PCR; Luciferase reporter assay, Western blotting, qRT-PCR (site UGACCUCGGAGUGCGCUACCUCC); PMID 31788846, 36246567

Weak evidence from HITS-CLIP, PMID 19536157 (2):
NAP1L1, PAFAH2

Weak evidence from HITS-CLIP, PMID 23313552 (16):
- ADH5 (alcohol dehydrogenase 5 (class III), chi polypeptide)
- AMD1 (adenosylmethionine decarboxylase 1)
- ATXN2 (ataxin 2)
- CHTOP (chromatin target of PRMT1)
- CTPS1 (CTP synthase 1)
- DNAJC28 (DnaJ heat shock protein family (Hsp40) member C28)
- EDEM3 (ER degradation enhancing alpha-mannosidase like protein 3)
- FPR1 (formyl peptide receptor 1)
- IPO9 (importin 9)
- KIAA1328 (KIAA1328)
- NHLRC2 (NHL repeat containing 2)
- POLR3D (RNA polymerase III subunit D)
- PRSS22 (serine protease 22)
- ZNF417 (zinc finger protein 417)
- ZNF443 (zinc finger protein 443)
- ZNF799 (zinc finger protein 799)

Weak evidence from HITS-CLIP, PMID 23706177 (23):
ARL8B BRI3BP CDKAL1 COX6B1 CPA4 DNAH9 DTX3L EIF4A3 INTS7 ITGA3 MTX3 PHACTR4 PRIM2 RAB19 RFC2 SAR1A SLC19A3 SLC38A7 STAT2 ZFAND4 ZNF578 ZNF584 ZNF738

Weak evidence from HITS-CLIP, PMID 23824327 (3):
- FMO4 (flavin containing dimethylaniline monoxygenase 4)
- RWDD1 (RWD domain containing 1)
- ZNF556 (zinc finger protein 556)

Weak evidence from PAR-CLIP, PMID 20371350 (17):
- ABHD17C (abhydrolase domain containing 17C, depalmitoylase)
- BACH1 (BTB domain and CNC homolog 1)
- C1orf21 (chromosome 1 open reading frame 21)
- CALU (calumenin)
- E2F6 (E2F transcription factor 6)
- EMILIN2 (elastin microfibril interfacer 2)
- GNG5 (G protein subunit gamma 5)
- GOLGA4 (golgin A4)
- HMGA2 (high mobility group AT-hook 2)
- PARP16 (poly(ADP-ribose) polymerase family member 16)
- PEG10 (paternally expressed 10)
- SURF4 (surfeit 4)
- TGOLN2 (trans-golgi network protein 2)
- THYN1 (thymocyte nuclear protein 1)
- TRIM71 (tripartite motif containing 71)
- VCF1 (VCP nuclear cofactor family member 1)
- ZBTB37 (zinc finger and BTB domain containing 37)

Weak evidence from PAR-CLIP, PMID 21572407 (50):
FBXL20, ZNF460, ARIH1, COLEC12, PM20D2, AKAP8, ECHDC1, DNAL1, USP38, SLC16A9, MCF2L2, ADIPOR2, RBM12B, ACTA1, EPHA4, RAD18, PMPCA, SUOX, CDKN1A, PRORP, MSI2, FAM222B, PEX11B, PDZD8, TGFBR3,
HASPIN, CBX5, TXLNA, HAND1, IGF2BP3, CCNT2, SALL3, ZNF200, MXD1, MAPK6, C19orf47, LRIG3, NAA30, ZNF264, ASPNAT, CDV3, TXLNG, IGF2BP1, BEND4, PLEKHA3, PGRMC1, DUSP1, ZNF611, UBXN2B, RRM2

Weak evidence from PAR-CLIP, PMID 22012620 (5):
- SOD2 (superoxide dismutase 2)
- LEFTY1 (left-right determination factor 1)
- RRAD (RRAD, Ras related glycolysis inhibitor and calcium channel regulator)
- OPRL1 (opioid related nociceptin receptor 1)
- WASL (WASP like actin nucleation promoting factor)

Weak evidence from PAR-CLIP, PMID 22100165 (6):
FMNL3 COXFA4P1 ATP6V1G1 ANKRD46 ZNF774 KIF27

Weak evidence from PAR-CLIP, PMID 22291592 (4):
PLEKHO1, SLC12A7, SNX17, TBC1D19

Weak evidence from PAR-CLIP, PMID 23446348 (28):
- ESPL1 (extra spindle pole bodies like 1, separase)
- CD59 (CD59 molecule (CD59 blood group))
- FBXW2 (F-box and WD repeat domain containing 2)
- ARID3B (AT-rich interaction domain 3B)
- IGDCC4 (immunoglobulin superfamily DCC subclass member 4)
- AK4 (adenylate kinase 4)
- FZD9 (frizzled class receptor 9)
- C1orf210 (chromosome 1 open reading frame 210)
- ZNF566 (zinc finger protein 566)
- DIABLO (diablo IAP-binding mitochondrial protein)
- STK4 (serine/threonine kinase 4)
- FIGN (fidgetin, microtubule severing factor)
- YOD1 (YOD1 deubiquitinase)
- TSLIG1 (tRNA splicing ligase complex subunit 1)
- FERRY3 (FERRY endosomal RAB5 effector complex subunit 3)
- ZCCHC3 (zinc finger CCHC-type containing 3)
- COIL (coilin)
- IKZF3 (IKAROS family zinc finger 3)
- DNA2 (DNA replication helicase/nuclease 2)
- PPP2R2A (protein phosphatase 2 regulatory subunit Balpha)
- DVL3 (dishevelled segment polarity protein 3)
- TRMO (tRNA methyltransferase O)
- RDX (radixin)
- NCKIPSD (NCK interacting protein with SH3 domain)
- ONECUT2 (one cut homeobox 2)
- NUP155 (nucleoporin 155)
- SMC1A (structural maintenance of chromosomes 1A)
- ZNF644 (zinc finger protein 644)

Weak evidence from PAR-CLIP, PMID 23592263 (93):
NOM1, KIAA0930, FXN, YAE1, NAA20, MIEF1, C1RL, GRPEL2, LRRC20, H2BC12, TMED5, THEM6, MTUS1, HMGA1, LIMD2, ATP6V1F, ATXN7L3B, OPA3, QDPR, RABL2B, DISC1, NOA1, RABL2A, ZBTB5, TMTC3,
SYNJ2BP, GABPB1, NUCB2, RNF144B, ICOSLG, KREMEN1, RHD, MAP2K7, KCTD21, TSC22D2, PMAIP1, PCGF3, HERPUD1, CRY2, PGM2L1, AHCYL2, ZNF587, ARID3A, ATG12, ATG9A, ACOT9, SACK1G, MLLT10, OTULINL, RRM1,
VCL, IGF1R, ATXN7L3, MRPL12, C19orf53, KLHDC8B, COL8A1, NR6A1, CCND1, AREL1, PLAGL2, PDP2, CEP120, EIF4G2, SLC11A2, LYN, RIMOC1, MDM4, FAM43A, EFHD2, SLC20A1, ZC3HAV1L, FNDC3A, ABT1, IFNLR1,
MEIS3P1, TNFSF9, AP1S1, POFUT3, SOCS1, ZNF28, RAB40C, EDN1, GLO1, PLXND1, POLR2D, BZW1, YWHAZ, AHR, ZNF8, NKAPD1, TUBB2A, PPP1R15B

Weak evidence from PAR-CLIP, PMID 24398324 (28):
- SUMO1 (small ubiquitin like modifier 1)
- PLCG2 (phospholipase C gamma 2)
- RNF44 (ring finger protein 44)
- SMCR8 (SMCR8-C9orf72 complex subunit)
- CLDN12 (claudin 12)
- CEP135 (centrosomal protein 135)
- SLC5A6 (solute carrier family 5 member 6)
- NHLRC3 (NHL repeat containing 3)
- MBD2 (methyl-CpG binding domain protein 2)
- STRN (striatin)
- RNFT1 (ring finger protein, transmembrane 1)
- RAB11FIP4 (RAB11 family interacting protein 4)
- SEMA4C (semaphorin 4C)
- NCOA3 (nuclear receptor coactivator 3)
- RBFOX2 (RNA binding fox-1 homolog 2)
- MFSD8 (major facilitator superfamily domain containing 8)
- PDE12 (phosphodiesterase 12)
- KPNA5 (karyopherin subunit alpha 5)
- GGA3 (golgi associated, gamma adaptin ear containing, ARF binding protein 3)
- SMARCAD1 (SNF2 related chromatin remodeling ATPase with DExD box 1)
- KMT2D (lysine methyltransferase 2D)
- H2BC5 (H2B clustered histone 5)
- CELF1 (CUGBP Elav-like family member 1)
- ACER2 (alkaline ceramidase 2)
- SLC10A7 (solute carrier family 10 member 7)
- THBS1 (thrombospondin 1)
- NSD1 (nuclear receptor binding SET domain protein 1)
- SDR42E1 (short chain dehydrogenase/reductase family 42E, member 1)

Weak evidence from PAR-CLIP, PMID 26701625 (27):
- SOCS7 (suppressor of cytokine signaling 7)
- GATM (glycine amidinotransferase)
- MEF2D (myocyte enhancer factor 2D)
- RHBDF2 (rhomboid 5 homolog 2)
- TOMM40L (translocase of outer mitochondrial membrane 40 like)
- ZNF609 (zinc finger protein 609)
- MIDN (midnolin)
- FNDC9 (fibronectin type III domain containing 9)
- CASTOR2 (cytosolic arginine sensor for mTORC1 subunit 2)
- GPAT4 (glycerol-3-phosphate acyltransferase 4)
- CXCL8 (C-X-C motif chemokine ligand 8)
- MARCKSL1 (MARCKS like 1)
- MARS2 (methionyl-tRNA synthetase 2, mitochondrial)
- DYRK3 (dual specificity tyrosine phosphorylation regulated kinase 3)
- TRAPPC10 (trafficking protein particle complex subunit 10)
- CRX (cone-rod homeobox)
- PDLIM5 (PDZ and LIM domain 5)
- PLD3 (phospholipase D family member 3)
- KIAA1143 (KIAA1143)
- POTEM (POTE ankyrin domain family member M)
- PBX2 (PBX homeobox 2)
- ERO1A (endoplasmic reticulum oxidoreductase 1 alpha)
- SYT1 (synaptotagmin 1)
- MYO18A (myosin XVIIIA)
- TUBB4A (tubulin beta 4A class IVa)
- POTEG (POTE ankyrin domain family member G)
- POLL (DNA polymerase lambda)

Weak evidence from PAR-CLIP, PMID 27292025 (10):
MAGEA6 AQP6 USP47 IL6R PDGFB PRR5-ARHGAP8 STX3 MAGEA3 TMED4 MAGEA12

microRNA: hsa-miR-4500
